Caption: Structures of representative examples of small molecule inhibitors of the NF-κB pathway.
Paper: Inflammation, Fibrosis and Cancer: Mechanisms, Therapeutic Options and Challenges. Bocheng Wu, et al. Cancers (Basel). 2022 Feb;14(3):552. PMC8833582, F8
Pathway figure: Inflammation, Fibrosis and Cancer: Mechanisms, Therapeutic Options and Challenges
